Lat (MGI:MGI:1342293)
GO-CAM causal activity model. Organism: Mus musculus.

Annotated activities:
- Lat acts causally upstream of or within homeostasis of number of cells [mutant phenotype: PMID 23793062]
- Lat acts causally upstream of or within inflammatory response [mutant phenotype: PMID 16002666]
- Lat acts causally upstream of or within cell surface receptor protein tyrosine kinase signaling pathway [author statement supported by traceable reference: PMID 9489702]
- Lat acts causally upstream of or within gene expression (occurs in T cell) [mutant phenotype: PMID 16002666]
- Lat acts causally upstream of or within cellular defense response [author statement supported by traceable reference: PMID 9729044]
- Lat acts causally upstream of or within lymphocyte homeostasis [mutant phenotype: PMID 23776175]
- Lat has protein binding; input Themis; occurs in B cell [physical interaction: PMID 22732588]
- Lat has protein binding; input Themis; occurs in thymocyte [physical interaction: PMID 22732588]
- Lat has protein binding; input Themis2; occurs in B cell [physical interaction: PMID 22732588]
- Lat has protein binding; input Themis2; occurs in thymocyte [physical interaction: PMID 22732588]
Other statements:
- Lat (located in cell-cell junction) [direct assay: PMID 23793062]
- Lat (located in immunological synapse (part of CD4-positive, alpha-beta T cell)) [direct assay: PMID 14635057]
- Lat (located in plasma membrane) [author statement supported by traceable reference: PMID 9729044]